RHEA:65200: S-(acetaldehyde)-L-cysteine = (4S)-5,6-dihydro-4H-1,3-thiazine-4-carboxylate + H2O + H(+)

Left side:
- S-(acetaldehyde)-L-cysteine [S-(acetaldehyde)-L-cysteine zwitterion]: CHEBI:156378; formula C5H9NO3S, charge 0; SMILES [NH3+][C@@H](CSCC=O)C(=O)[O-]
Right side:
- (4S)-5,6-dihydro-4H-1,3-thiazine-4-carboxylate: CHEBI:156133; formula C5H6NO2S, charge -1; SMILES O=C([O-])[C@@H]1CCSC=N1
- H2O [water]: CHEBI:15377; formula H2O, charge 0; SMILES O
- H(+) [hydron]: CHEBI:15378; formula H, charge 1; SMILES [H+]
Reaction SMILES (left to right): [NH3+][C@@H](CSCC=O)C(=O)[O-]>>[H][C@@]1(C(=O)[O-])CCSC=N1.[H]O[H].[H+]
Status: approved, chemically balanced.
Comment: RHEA:65200 part of RHEA:64800

Literature: PMID:14766574
